Cofactor and Prosthetic Group Metabolism in Escherichia coli DH1
Subsystem of iECDH1ME8569_1439, a genome-scale metabolic model of Escherichia coli DH1. It holds 1 reaction and 4 genes.
The model file names no subsystems; reactions are grouped by the subsystem or pathway that their identifiers have in BiGG, VMH, KEGG or MetaCyc, so a group may be only a fragment of its pathway.

1. Hydrogen peroxide reductase (thioredoxin) (THIORDXi), EC 1.11.1.15, 1.11.1.16
   Hydrogen peroxide + Reduced thioredoxin -> 2 H2O + Oxidized thioredoxin  (cytosol)
   Genes: (bcp [ECDH1ME8569_2406] and trxA [ECDH1ME8569_3662]) or (bcp [ECDH1ME8569_2406] and trxC [ECDH1ME8569_2509]) or btuE [ECDH1ME8569_1654]